Left side:
- a ganglioside GT1c (d18:1(4E)) [β-Gal-(1→3)-β-GalNAc-(1→4)-[α-Neu5Ac-(2→8)-α-Neu5Ac-(2→8)-α-Neu5Ac-(2→3)]-β-Gal-(1→4)-β-Glc-(1↔1')-Cer(3−)]: CHEBI:87789; formula C78H127N5O47R, charge -3; SMILES *C(=O)N[C@@H](CO[C@@H]1O[C@H](CO)[C@@H](O[C@@H]2O[C@H](CO)[C@H](O[C@@H]3O[C@H](CO)[C@H](O)[C@H](O[C@@H]4O[C@H](CO)[C@H](O)[C@H](O)[C@H]4O)[C@H]3NC(C)=O)[C@H](O[C@]3(C(=O)[O-])C[C@H](O)[C@@H](NC(C)=O)[C@H]([C@H](O)[C@@H](CO)O[C@]4(C(=O)[O-])C[C@H](O)[C@@H](NC(C)=O)[C@H]([C@H](O)[C@@H](CO)O[C@]5(C(=O)[O-])C[C@H](O)[C@@H](NC(C)=O)[C@H]([C@H](O)[C@H](O)CO)O5)O4)O3)[C@H]2O)[C@H](O)[C@H]1O)[C@H](O)/C=C/CCCCCCCCCCCCC
- CMP-N-acetyl-beta-neuraminate [CMP-N-acetyl-β-neuraminate(2−)]: CHEBI:57812; formula C20H29N4O16P, charge -2; SMILES CC(=O)N[C@H]1[C@H]([C@H](O)[C@H](O)CO)O[C@](OP(=O)([O-])OC[C@H]2O[C@@H](n3ccc(N)nc3=O)[C@H](O)[C@@H]2O)(C(=O)[O-])C[C@@H]1O
Right side:
- a ganglioside GQ1c (d18:1(4E)) [α-Neu5Ac-(2→3)-β-Gal-(1→3)-β-GalNAc-(1→4)-[α-Neu5Ac-(2→8)-α-Neu5Ac-(2→8)-α-Neu5Ac-(2→3)]-β-Gal-(1→4)-β-Glc-(1↔1')-Cer(4−)]: CHEBI:87791; formula C89H143N6O55R, charge -4; SMILES *C(=O)N[C@@H](CO[C@@H]1O[C@H](CO)[C@@H](O[C@@H]2O[C@H](CO)[C@H](O[C@@H]3O[C@H](CO)[C@H](O)[C@H](O[C@@H]4O[C@H](CO)[C@H](O)[C@H](O[C@]5(C(=O)[O-])C[C@H](O)[C@@H](NC(C)=O)[C@H]([C@H](O)[C@H](O)CO)O5)[C@H]4O)[C@H]3NC(C)=O)[C@H](O[C@]3(C(=O)[O-])C[C@H](O)[C@@H](NC(C)=O)[C@H]([C@H](O)[C@@H](CO)O[C@]4(C(=O)[O-])C[C@H](O)[C@@H](NC(C)=O)[C@H]([C@H](O)[C@@H](CO)O[C@]5(C(=O)[O-])C[C@H](O)[C@@H](NC(C)=O)[C@H]([C@H](O)[C@H](O)CO)O5)O4)O3)[C@H]2O)[C@H](O)[C@H]1O)[C@H](O)/C=C/CCCCCCCCCCCCC
- CMP [cytidine 5'-monophosphate(2−)]: CHEBI:60377; formula C9H12N3O8P, charge -2; SMILES Nc1ccn([C@@H]2O[C@H](COP(=O)([O-])[O-])[C@@H](O)[C@H]2O)c(=O)n1
- H(+) [hydron]: CHEBI:15378; formula H, charge 1; SMILES [H+]
Reaction SMILES (left to right): *C(=O)N[C@@H](CO[C@@H]1O[C@H](CO)[C@@H](O[C@@H]2O[C@H](CO)[C@H](O[C@@H]3O[C@H](CO)[C@H](O)[C@H](O[C@@H]4O[C@H](CO)[C@H](O)[C@H](O)[C@H]4O)[C@H]3NC(C)=O)[C@H](O[C@]3(C(=O)[O-])C[C@H](O)[C@@H](NC(C)=O)[C@]([H])([C@H](O)[C@@H](CO)O[C@]4(C(=O)[O-])C[C@H](O)[C@@H](NC(C)=O)[C@]([H])([C@H](O)[C@@H](CO)O[C@]5(C(=O)[O-])C[C@H](O)[C@@H](NC(C)=O)[C@]([H])([C@H](O)[C@H](O)CO)O5)O4)O3)[C@H]2O)[C@H](O)[C@H]1O)[C@H](O)/C=C/CCCCCCCCCCCCC.[H][C@@]1([C@H](O)[C@H](O)CO)O[C@](OP(=O)([O-])OC[C@H]2O[C@@H](N3C=CC(N)=NC3=O)[C@H](O)[C@@H]2O)(C(=O)[O-])C[C@H](O)[C@H]1NC(C)=O>>*C(=O)N[C@@H](CO[C@@H]1O[C@H](CO)[C@@H](O[C@@H]2O[C@H](CO)[C@H](O[C@@H]3O[C@H](CO)[C@H](O)[C@H](O[C@@H]4O[C@H](CO)[C@H](O)[C@H](O[C@]5(C(=O)[O-])C[C@H](O)[C@@H](NC(C)=O)[C@]([H])([C@H](O)[C@H](O)CO)O5)[C@H]4O)[C@H]3NC(C)=O)[C@H](O[C@]3(C(=O)[O-])C[C@H](O)[C@@H](NC(C)=O)[C@]([H])([C@H](O)[C@@H](CO)O[C@]4(C(=O)[O-])C[C@H](O)[C@@H](NC(C)=O)[C@]([H])([C@H](O)[C@@H](CO)O[C@]5(C(=O)[O-])C[C@H](O)[C@@H](NC(C)=O)[C@]([H])([C@H](O)[C@H](O)CO)O5)O4)O3)[C@H]2O)[C@H](O)[C@H]1O)[C@H](O)/C=C/CCCCCCCCCCCCC.NC1=NC(=O)N([C@@H]2O[C@H](COP(=O)([O-])[O-])[C@@H](O)[C@H]2O)C=C1.[H+]
Status: approved, chemically balanced.

Enzymes curated in Swiss-Prot (4 proteins, 4 organisms):
- Homo sapiens (Human): ST3GAL4, CMP-N-acetylneuraminate-beta-galactosamide-alpha-2,3-sialyltransferase 4 (Q11206; physiological direction left-to-right; by similarity)
- Mus musculus (Mouse): St3gal4, CMP-N-acetylneuraminate-beta-galactosamide-alpha-2,3-sialyltransferase 4 (Q91Y74; physiological direction left-to-right; by similarity)
- Pan troglodytes (Chimpanzee): ST3GAL4, CMP-N-acetylneuraminate-beta-galactosamide-alpha-2,3-sialyltransferase 4 (P61130; physiological direction left-to-right; by similarity)
- Rattus norvegicus (Rat): St3gal4, CMP-N-acetylneuraminate-beta-galactosamide-alpha-2,3-sialyltransferase 4 (P61131; physiological direction left-to-right; curator inference; PMID:7798936)

Literature: PMID:7798936

These participants make up RHEA:47588: a ganglioside GT1c (d18:1(4E)) + CMP-N-acetyl-beta-neuraminate = a ganglioside GQ1c (d18:1(4E)) + CMP + H(+)
Cross-references: MetaCyc RXN-18296; KEGG R05954
Specific form of: a ganglioside GT1c + CMP-N-acetyl-beta-neuraminate = a ganglioside GQ1c + CMP + H(+) (RHEA:77435)
